Kinetic measurements of one enzymatic reaction
Aspergillus niger: benzoate 4-monooxygenase (EC 1.14.14.92), bphA (A2QTW5). Source: Purification and characterization of benzoate-para-hydroxylase, a cytochrome P450 (CYP53A1), from Aspergillus niger (PMID 11594739).
  forward direction

Reaction: 3 H+ + 3 NADPH + 3 O2 + m-Methoxybenzoate <-> 4 H2O + 3 NADP+ + Formate + 3-Hydroxybenzoate (SABIO-RK)